FTH1 (UniProt A1XEC2, BMDBP01939)

Organism: Bos taurus
Type: enzyme
General function: Involved in ferric iron binding
Specific function: Stores iron in a soluble, non-toxic, readily available form. Important for iron homeostasis. Iron is taken up in the ferrous form and deposited as ferric hydroxides after oxidation.

Associated metabolites:
Iron